Compound: 6,6'-Dibromoindigotin
KEGG compound C17084
Also called: 6,6'-Dibromoindigo; Tyrian purple

Properties:
  Formula: C16H8Br2N2O2
  Exact mass: 417.8953
  Mol weight: 420.05

Cross-references:
  CAS: 19201-53-7
  PubChem: 96023559
  ChEBI: 80914
  NIKKAJI: J16.376G
